A KEGG module

[Required orthologs, block by block]
Step 1: LysR family transcriptional regulator, mexEF-oprN operon transcriptional activator (mexT, K18297)
Step 2: complex of membrane fusion protein, multidrug efflux system (mexE, K18298) + multidrug efflux pump (mexF, K18299) + optionally outer membrane protein, multidrug efflux system (oprN, K18300)

[Logical definition]
K18297 K18298+K18299-K18300

[Organisms with the complete set]
* 233 genomes: Bacteria 233
* Including Metapseudomonas resinovorans, Metapseudomonas furukawaii, Metapseudomonas otitidis, Metapseudomonas lalkuanensis, Pseudomonas aeruginosa PAO1, Pseudomonas aeruginosa PAO1-VE13

This module is Multidrug resistance, efflux pump MexEF-OprN.
KEGG module M00641
Class: Signature modules > Gene set > Drug resistance

[References]
* Tian ZX et al. MexT modulates virulence determinants in Pseudomonas aeruginosa independent of the MexEF-OprN efflux pump. Microb Pathog 47:237-41 (2009) doi:10.1016/j.micpath.2009.08.003
* Depardieu F et al. Modes and modulations of antibiotic resistance gene expression. Clin Microbiol Rev 20:79-114 (2007) doi:10.1128/CMR.00015-06
